Organism: Pseudomonas aeruginosa (strain UCBPP-PA14)

Sub-pathway: malonyl-CoA from acetyl-CoA
Step 1 of 1: Acetyl-coenzyme A carboxylase carboxyl transferase subunit alpha, gene accA (PA14_17270), UniProt Q02RB1, EC 2.1.3.15
  N(6)-carboxybiotinyl-L-lysyl-[protein] + acetyl-CoA = N(6)-biotinyl-L-lysyl-[protein] + malonyl-CoA [RHEA:54728]
  Location: Cytoplasm
  Function: Component of the acetyl coenzyme A carboxylase (ACC) complex. First, biotin carboxylase catalyzes the carboxylation of biotin on its carrier protein (BCCP) and then the CO(2) group is transferred by the carboxyltransferase to acetyl-CoA to form malonyl-CoA.
  Evidence for the pathway: by sequence model
Step 1 of 1: Acetyl-coenzyme A carboxylase carboxyl transferase subunit beta, gene accD (PA14_23860), UniProt Q02PS5, EC 2.1.3.15
  N(6)-carboxybiotinyl-L-lysyl-[protein] + acetyl-CoA = N(6)-biotinyl-L-lysyl-[protein] + malonyl-CoA [RHEA:54728]
  Cofactors: Zn(2+)
  Location: Cytoplasm
  Evidence for the pathway: by sequence model

Pathway: malonyl-CoA biosynthesis (lipid metabolism) in Pseudomonas aeruginosa (strain UCBPP-PA14).
